SFR1: pathway-derived functional interactions
Reactome functional interaction network. Organism: Homo sapiens.

SFR1 is acted on by [expression control] E2F1, STAT3.